Reaction: phosphatidylethanolamine + (dimannosyl),(phosphoethanolaminyl)-mannosyl-glucosylaminyl-acylphosphatidylinositol (H6) = (phosphoethanolaminyl-dimannosyl),(phosphoethanolaminyl)-mannosyl-glucosaminyl-acylphosphatidylinositol (H7) + Diacylglycerol (homo sapiens)
Not balanced or not checked.
Compounds:
- phosphatidylethanolamine (MNXM115; chebi:16038), C7H12NO8P*2, charge 0, SMILES [*]C(=O)OCC(COP(=O)(O)OCCN)OC([*])=O
- (dimannosyl),(phosphoethanolaminyl)-mannosyl-glucosylaminyl-acylphosphatidylinositol (H6) (MNXM5383; biggM:m2emgacpail_hs)
- (phosphoethanolaminyl-dimannosyl),(phosphoethanolaminyl)-mannosyl-glucosaminyl-acylphosphatidylinositol (H7) (MNXM5386; biggM:em2emgacpail_hs)
- Diacylglycerol (homo sapiens) (MNXM738565; biggM:dag_hs), C47H68O5, charge 0, SMILES CCC=CC/C=C\C/C=C\C/C=C\C/C=C\CC=CCCC(=O)OC[C@H](CO)OC(=O)CC/C=C\C/C=C\C/C=C\C/C=C\C/C=C\C/C=C\CC

The same reaction in each source database:
- BiGG: Diacylglycerol (homo sapiens) + (phosphoethanolaminyl-dimannosyl),(phosphoethanolaminyl)-mannosyl-glucosaminyl-acylphosphatidylinositol (H7) = (dimannosyl),(phosphoethanolaminyl)-mannosyl-glucosylaminyl-acylphosphatidylinositol (H6) + Phosphatidylethanolamine (homo sapiens)

Names: H6 phosphoethanolaminyl transferase, endoplasmic reticulum

Source identifiers: BiGG H6ET3er
MetaNetX MNXR100518
